MNXR170465: reaction in the MetaNetX namespace

Reaction: tetradecanoyl-CoA (MNXM1104283) + 11-cis-retinol (MNXM1363772) = CoA (MNXM727276) + 11-cis-retinyl tetradecanoate (MNXM745567)
Mass and charge balanced.
Compounds:
- tetradecanoyl-CoA (MNXM1104283; chebi:57385), C35H58N7O17P3S, charge -4, SMILES CCCCCCCCCCCCCC(=O)SCCNC(=O)CCNC(=O)[C@H](O)C(C)(C)COP(=O)([O-])OP(=O)([O-])OC[C@H]1O[C@@H](N2C=NC3=C2N=CN=C3N)[C@H](O)[C@@H]1OP(=O)([O-])[O-]
- 11-cis-retinol (MNXM1363772; chebi:16302), C20H30O, charge 0, SMILES CC1=C(/C=C/C(C)=C/C=C\C(C)=C\CO)C(C)(C)CCC1
- CoA (MNXM727276; chebi:57287), C21H32N7O16P3S, charge -4, SMILES CC(C)(COP(=O)([O-])OP(=O)([O-])OC[C@H]1O[C@@H](N2C=NC3=C2N=CN=C3N)[C@H](O)[C@@H]1OP(=O)([O-])[O-])[C@@H](O)C(=O)NCCC(=O)NCCS
- 11-cis-retinyl tetradecanoate (MNXM745567; chebi:138676), C34H56O2, charge 0, SMILES CCCCCCCCCCCCCC(=O)OC/C=C(C)/C=C\C=C(C)\C=C\C1=C(C)CCCC1(C)C

The same reaction in each source database:
- Rhea 55272: 11-cis-retinol + tetradecanoyl-CoA = 11-cis-retinyl tetradecanoate + CoA
